# C1b-C1c:*-O1a:C1b+C1b-C1b+C1b; O1a-O1a:O2a+*-*+C1c:*-*; O2a-O1a:O1a-*:C1c-C1c
KEGG reaction class RC02707 (atom-type changes at the reaction centre, the different atoms and the matched atoms)

Substrate-product pairs:
* 8(R)-HPODE / 5S,8R-DiHODE

Reactions:
* 8(R)-HPODE <=> 5S,8R-DiHODE (R09905)

Pathways:
* Linoleic acid metabolism (rn00591)

Orthologs:
* linoleate 8R-lipoxygenase / 9,12-octadecadienoate 8-hydroperoxide 8R-isomerase [EC:1.13.11.60 5.4.4.5] (K17863)
